# hsa-miR-6886-5p

Organism: Homo sapiens
Source: miRTarBase
Content: experimentally tested microRNA to target interactions; genes are those of the organism named

Weak evidence from HITS-CLIP, PMID 19536157 (1):
- RBM15B (RNA binding motif protein 15B)

Weak evidence from HITS-CLIP, PMID 23313552 (1):
- ZFP91 (ZFP91 zinc finger protein, atypical E3 ubiquitin ligase)

Weak evidence from HITS-CLIP, PMID 23824327 (1):
STK40

Weak evidence from HITS-CLIP, PMID 27418678 (1):
FXYD6

Weak evidence from PAR-CLIP, PMID 20371350 (1):
- ALKBH5 (alkB homolog 5, RNA demethylase)

Weak evidence from PAR-CLIP, PMID 21572407 (1):
- PDCD1 (programmed cell death 1)

Weak evidence from PAR-CLIP, PMID 22012620 (2):
TMEM105, SLC5A2

Weak evidence from PAR-CLIP, PMID 22100165 (1):
CEBPG

Weak evidence from PAR-CLIP, PMID 23592263 (8):
- MIB2 (MIB E3 ubiquitin protein ligase 2)
- ZBTB7A (zinc finger and BTB domain containing 7A)
- ZNF444 (zinc finger protein 444)
- SETD1B (SET domain containing 1B, histone lysine methyltransferase)
- WNT7B (Wnt family member 7B)
- TNPO2 (transportin 2)
- EIF5AL1 (eukaryotic translation initiation factor 5A like 1)
- ZFR2 (zinc finger RNA binding protein 2)

Weak evidence from PAR-CLIP, PMID 26701625 (7):
LMNB2, MAFG, PPP1R14B, RANGAP1, RPS6KA4, SLC16A3, ZBTB46
